# kremen protein
KEGG ortholog K23091
Symbol: KREMEN

[Diseases]
  Ectodermal dysplasia, hair-nail type (H00649)

[Functional classification]
  KEGG Orthology (KO) > Brite Hierarchies > Protein families: signaling and cellular processes > Domain-containing proteins not elsewhere classified
  Domain-containing proteins not elsewhere classified > Other domain-containing proteins > CUB domain-containing proteins

[Genes in model organisms]
  Homo sapiens (human): KREMEN2, KREMEN1
  Mus musculus (house mouse): Kremen2, Kremen1
  Rattus norvegicus (rat): Kremen1, Kremen2
  Danio rerio (zebrafish): kremen1

[References]
  Binnerts ME et al. R-Spondin1 regulates Wnt signaling by inhibiting internalization of LRP6. Proc Natl Acad Sci U S A 104:14700-5 (2007) doi:10.1073/pnas.0702305104
